cytokinins 9-N-glucoside biosynthesis

Organism: Arabidopsis thaliana
Source: AraCyc PMN 17

Reactions in order:
1. UDP-α-D-glucose + cis-zeatin => H+ + cis-zeatin-9-N-glucoside + UDP (EC 2.4.1; RXN-4734)
   enzyme: UDP glycosyltransferase, encoded by UGT76C2 (AT5G05860), UGT76C1 (AT5G05870); evidence: PMID 15342621
   enzyme: enzyme, encoded by AT3G55700
2. UDP-α-D-glucose + kinetin => H+ + kinetin-9-N-glucoside + UDP (EC 2.4.1; RXN-4732)
   enzyme: UDP glycosyltransferase, encoded by UGT76C2 (AT5G05860), UGT76C1 (AT5G05870); evidence: PMID 15342621
   enzyme: enzyme, encoded by AT3G55700
3. UDP-α-D-glucose + benzyladenine => H+ + benzyladenine-9-N-glucoside + UDP (EC 2.4.1; RXN-4730)
   enzyme: UDP glycosyltransferase, encoded by UGT76C2 (AT5G05860), UGT76C1 (AT5G05870); evidence: PMID 15342621
   enzyme: enzyme, encoded by AT3G55700
4. UDP-α-D-glucose + N6-dimethylallyladenine => H+ + isopentenyladenine-9-N-glucoside + UDP (EC 2.4.1; RXN-4728)
   enzyme: UDP glycosyltransferase, encoded by UGT76C2 (AT5G05860), UGT76C1 (AT5G05870); evidence: PMID 15342621
   enzyme: enzyme, encoded by AT3G55700
5. UDP-α-D-glucose + dihydrozeatin => H+ + dihydrozeatin-9-N-glucoside + UDP (EC 2.4.1; RXN-4725)
   enzyme: UDP glycosyltransferase, encoded by UGT76C2 (AT5G05860), UGT76C1 (AT5G05870); evidence: PMID 15342621
   enzyme: enzyme, encoded by AT3G55700
6. UDP-α-D-glucose + trans-zeatin => H+ + trans-zeatin-9-N-glucoside + UDP (EC 2.4.1; RXN-4722)
   enzyme: UDP glycosyltransferase, encoded by UGT76C2 (AT5G05860), UGT76C1 (AT5G05870); evidence: PMID 15342621
   enzyme: enzyme, encoded by AT3G55700

Genes (8): UGT76C2, AT3G55700, UGT76C1, AT5G05900, AT5G05890, UGT76B1, AT3G55710, AT5G05880

Identifier: PWY-2901
Pathway class: Glycosylation; Cytokinin Biosynthesis; Metabolic Clusters
References: PMID 15342621, 8235622

Summary:
Supporting evidence for this pathway in Arabidopsis thaliana col: Enzyme(s) that catalyzes one or more of the key reactions in this pathway were predicted in Arabidopsis thaliana col. Summary from MetaCyc: Glucosylation of cytokinins is a well recognized modification that is thought to play an important role in hormonal homeostasis. Several types of cytokinins conjugation exist which render cytokinins inactive: O-xylosylation, O-glucosylation, and N-glucosylation. When plants are subjected to high levels of cytokinin application, the major conjugate that forms is the 7-N-glucoside (see cytokinins 7-N-glucoside biosynthesis) [PMID 15342621]. Moreover, unlike O-glucosides, the glucosylation of which is reversible through the action of glucosidases, 7-N- and 9-N-glucosides are resistant to glucosidases [PMID 8235622]. This, taken with N-glucosides accumulation in plant subjected to high doses of cytokinins, has led to the suggestion that N-glucosylation is involved in detoxification [PMID 15342621]. It is not yet known whether glucosylation at position 9-N plays a specific role or whether it is merely a byproduct of the 7-N-glucosylation.
